Regulator: ZNT5-ZNT6 proton-coupled zinc antiporter complex
Type: complex
Organism: Homo sapiens
Identifier: SIGNOR-C683
Members: SLC30A6, SLC30A5

Targets:
- ZNT5-ZNT6 proton-coupled zinc antiporter complex (complex) up-regulates the quantity of zinc(2+) (chemical) by relocalization (indirect). PMID 29048339